A compound

## Properties
  Formula: C10H14N5O7PS
  Exact mass: 379.0352
  Mol weight: 379.29

## Reactions
  6-Thioxanthine 5'-monophosphate + ATP + L-Glutamine + H2O <=> this compound + AMP + Diphosphate + L-Glutamate (R08244, EC 6.3.5.2)
  Thioguanine + 5-Phospho-alpha-D-ribose 1-diphosphate <=> this compound + Diphosphate (R08245, EC 2.4.2.8)
  this compound + S-Adenosyl-L-methionine <=> 6-Methylthioguanosine monophosphate + S-Adenosyl-L-homocysteine (R08246, EC 2.1.1.67)

## Pathways
  Drug metabolism - other enzymes (map00983)

Name of this compound: 6-Thioguanosine monophosphate
KEGG compound C16619
Also called: 6-Thio-5'-guanylate

## Cross-references
  CAS: 15867-02-4
  PubChem: 51090945
  PDB-CCD: 71V[PDBj]
  NIKKAJI: J622.130K
